MNXR195259: reaction in the MetaNetX namespace

Reaction: Sulfate transporter + sulfite = Protein-Sulfite complex
Not balanced or not checked.
Compounds:
- Sulfate transporter (MNXM1137537; sabiorkM:32340)
- sulfite (MNXM726339; chebi:17359), O3S, charge -2, SMILES O=S([O-])[O-]
- Protein-Sulfite complex (MNXM1137538; sabiorkM:32341)

The same reaction in each source database:
- SABIO-RK 15895: Sulfite + Sulfate transporter = Protein-Sulfite complex
